Pathway: L-leucine biosynthesis
Organism: Rhodopseudomonas palustris (strain BisB18)

Class: Amino-acid biosynthesis

Sub-pathway: L-leucine from 3-methyl-2-oxobutanoate
Step 1 of 4: 2-isopropylmalate synthase, gene leuA (RPC_3235), UniProt Q212A9, EC 2.3.3.13
  3-methyl-2-oxobutanoate + acetyl-CoA + H2O = (2S)-2-isopropylmalate + CoA + H(+) [RHEA:21524]
  Cofactors: Mn(2+)
  Location: Cytoplasm
  Evidence for the pathway: by sequence model
Step 2 of 4: 3-isopropylmalate dehydratase large subunit, gene leuC (RPC_0227), UniProt Q21CT4, EC 4.2.1.33
  (2R,3S)-3-isopropylmalate = (2S)-2-isopropylmalate [RHEA:32287]
  Cofactors: [4Fe-4S] cluster
  Evidence for the pathway: by sequence model
Step 2 of 4: 3-isopropylmalate dehydratase small subunit, gene leuD (RPC_0230), UniProt Q21CT1, EC 4.2.1.33
  (2R,3S)-3-isopropylmalate = (2S)-2-isopropylmalate [RHEA:32287]
  Function: Catalyzes the isomerization between 2-isopropylmalate and 3-isopropylmalate, via the formation of 2-isopropylmaleate.
  Evidence for the pathway: by sequence model
Step 3 of 4: 3-isopropylmalate dehydrogenase, gene leuB (RPC_0240), UniProt Q21CS1, EC 1.1.1.85
  (2R,3S)-3-isopropylmalate + NAD(+) = 4-methyl-2-oxopentanoate + CO2 + NADH [RHEA:32271]
  Cofactors: Mg(2+), Mn(2+)
  Location: Cytoplasm
  Evidence for the pathway: by sequence model
